Pathway figure: Retinoid action during paramyxovirus infection
Paper: In vitro inhibition of mumps virus by retinoids. Kaitlin J Soye, et al. Virol J. 2013;10:337-337. PMC3829803, F7
Automatic matches of the figure's words to Homo sapiens gene names (unchecked): IFNAR1, IFNAR2, MAVS, IRF1, IRF9, IRF7
Automatic matches of the figure's words to Mus musculus gene names (unchecked): Ifna, Ifnar1, Ifnar2, Mavs, Irf1, Irf9, Stat1, Irf7

Caption: Retinoid action during paramyxovirus infection. (A) 1) Jak/STAT signaling is inhibited as a result of viral infection and ATRA treatment is unable to effectively promote unregulation of ISGs and type I IFN production. 2) Cells exposed to the products of the primary infection and primed with ATRA can more efficiently secrete type I IFN upon infection. (B) 3) Exposure to ATRA and type I IFN in the supernatant signals through the Jak/STAT pathway with the combination of nuclear localization of STAT1/2 heterodimer and activation of the RAR/RXR complex results in the transcription of multiple ISGs, importantly IRF1. For simplicity, only IFNα and its receptor IFNAR1/2 are shown to promote Jak/STAT signaling. 4) RIG-I expression is greatly up-regulated under these conditions, by IRF1 binding to the interferon response element (IRE) on its promoter. 5) Increased cytoplasmic quantities of RIG-I provide protection in the bystander cell upon virus infection. RIG-I detects viral RNA and associates with the adaptor protein MAVS, which initiates downstream activation of NFκB and IRF3/7. Nuclear translocation to their respective promoter elements induces transcription of antiviral genes, i.e., type I IFN and IRF1/7 production. It is not clear what role the second cytoplasmic RNA helicase (mda5) plays in this cascade although mda5 has been implicated in responses to several Paramyxoviridae. 6) These proteins feedback onto their respective pathways and promote RIG-I expression, further improving the antiviral state of the cell. 7) Increased production of type I IFN from the retinoid-primed bystander cell provides both an autocrine and paracrine signal to further protect the uninfected cells in culture.
